Regorafenib-resistant KIT mutants

Organism: Homo sapiens
Source: Reactome R-HSA-9669929

Regorafenib is a type II tyrosine kinase inhibitor that is approved for treatment of advanced gastrointestinal stromal tumors with KIT mutations. Regorafenib is effective in imatinib-resistant tumors carrying secondary mutations in exon 14 (gatekeeper mutation), and most KIT secondary mutations encoded by exons 17 and 18 (the activation loop) (Demetri et al, 2013; Serrano et al, 2017, Serrano et al, 2019; reviewed in Roskoski, 2018; Klug et al, 2018; ).
Evidence (PubMed): 30792533, 29704617, 28478525, 12181401, 29964125

Part of: Drug resistance of KIT mutants

Steps:

Step 1. Regorafenib-resistant KIT mutants do not bind regorafenib
Failed reaction: it does not take place, and no products form. Normal inputs: regorafenib-resistant KIT mutants [plasma membrane] + regorafenib [cytosol]
Regorafenib is used as a secondary therapeutic in cases of imatinib-resistant cancers with KIT mutations. Its effectiveness depends on the position of the secondary mutation. Regorafenib is effective in imatinib-resistant tumors carrying secondary mutations in exon 14 (gatekeeper) and most secondary mutations encoded by exons 17 and 18 (activation loop) (Yeh et al, 2017; Miyake et al, 2018; Serrano et al, 2019a,b; reviewed in Roskoski, 2018; Klug et al, 2018).
Where:
  regorafenib-resistant KIT mutants = any of c-KIT {L-alanine 829 mutated}, c-KIT {L-valine 654 mutated}
  regorafenib = regorafenib [Guide to Pharmacology:5891]
Evidence (PubMed): 31471313, 30792533, 28487491, 29704617, 29334307, 12181401, 29964125

Members (1): KIT